Heme O biosynthesis in Escherichia coli (strain SMS-3-5 / SECEC)

Class: Porphyrin-containing compound metabolism

Sub-pathway: heme O from protoheme
Step 1 of 1: Protoheme IX farnesyltransferase, gene cyoE (EcSMS35_0468), UniProt B1LJI2, EC 2.5.1.141
  heme b + (2E,6E)-farnesyl diphosphate + H2O = Fe(II)-heme o + diphosphate [RHEA:28070]
  Location: Cell inner membrane; Multi-pass membrane protein
  Evidence for the pathway: by sequence model
